Peptide Oxidation leads to Activation, JNK
Key event relationship 1379, AOP-Wiki
Upstream event: Peptide Oxidation
Downstream event: Activation, JNK

Part of:
- Activation of c-Jun N-terminal kinase (JNK) and Forkhead box O (FOXO) and reduction of WNT pathways leading to reproductive failure: Integrated multi-OMICS approach for AOP building (AOP 210)